Pyruvate metabolism in Chlamydomonas reinhardtii
Subsystem of Chang2011_MetabolicNetworkReconstruction_ChlamydomonasReinhardtii (BioModels MODEL1106200000), a genome-scale metabolic model of Chlamydomonas reinhardtii. It holds 44 reactions and 51 genes.

1. Pyruvate decarboxylase, chloroplast (PDCh), EC 4.1.1.1
   2-(alpha-Hydroxyethyl)thiamine diphosphate => Acetaldehyde + Thiamine diphosphate  (chloroplast)

2. Acetaldehyde dehydrogenase (acetylating), chloroplast (ACALDh), EC 1.2.1.10
   Acetaldehyde + Coenzyme A + Nicotinamide adenine dinucleotide => Acetyl-CoA + H+ + Nicotinamide adenine dinucleotide - reduced  (chloroplast)
   Genes: CRv4_Au5.s20.g8212.t1

3. malate synthase, chloroplast (MALSh), EC 2.3.3.9
   Acetyl-CoA + Glyoxylate + H2O => Coenzyme A + H+ + L-Malate  (chloroplast)
   Genes: CRv4_Au5.s1.g2123.t1

4. malate dehydrogenase (oxaloacetate decarboxylating) (NADP+) (MDHC(nadp)hr)
   L-Malate + Nicotinamide adenine dinucleotide phosphate <=> CO2 + Nicotinamide adenine dinucleotide phosphate - reduced + Pyruvate  (chloroplast)
   Genes: CRv4_Au5.s14.g5651.t1 or CRv4_Au5.s14.g5652.t1 or CRv4_Au5.s6.g12423.t1

5. L-lactate dehydrogenase (LLDHh), EC 1.1.1.27
   L-Lactate + Nicotinamide adenine dinucleotide <=> H+ + Nicotinamide adenine dinucleotide - reduced + Pyruvate  (chloroplast)

6. pyruvate formate lyase (PFLh), EC 2.3.1.54
   Coenzyme A + Pyruvate => Acetyl-CoA + Formate  (chloroplast)
   Genes: CRv4_Au5.s1.g1862.t1

7. Acetyl-CoA carboxylase (ACCOAhi), EC 6.4.1.2
   Acetyl-CoA + ATP + Bicarbonate => ADP + Malonyl-CoA + Phosphate  (chloroplast)
   Genes: (CRv4_Au5.s17.g7349.t1 and CRv4_Au5.s12.g2759.t1) or (CRv4_Au5.s17.g7349.t1 and CRv4_Au5.s12.g3449.t1) or (CRv4_Au5.s17.g7349.t1 and CRv4_Au5.s8.g14652.t1)

8. 2-isopropylmalate synthase, chloroplast (IPPSh), EC 2.3.3.13
   3-Methyl-2-oxobutanoate + Acetyl-CoA + H2O => 3-Carboxy-3-hydroxy-4-methylpentanoate + Coenzyme A + H+  (chloroplast)
   Genes: CRv4_Au5.s6.g12572.t1

9. phosphotransacetylase (PTArh), EC 2.3.1.8
   Acetyl-CoA + Phosphate <=> Acetyl phosphate + Coenzyme A  (chloroplast)
   Genes: CRv4_Au5.s17.g7027.t1 or CRv4_Au5.s9.g15405.t1

10. acetate kinase, chloroplast (ACKrh), EC 2.7.2.1, 2.7.2.15
   Acetate + ATP <=> Acetyl phosphate + ADP  (chloroplast)
   Genes: CRv4_Au5.s17.g7241.t1 or CRv4_Au5.s9.g15407.t1

11. Acylphosphatase (APhi), EC 3.6.1.7
   Acetyl phosphate + H2O => Acetate + H+ + Phosphate  (chloroplast)
   Genes: CRv4_Au5.s12.g3901.t1

12. pyruvate synthase (PYRShi), EC 1.2.7.1, 1.2.7.11
   Coenzyme A + 2 Oxidized ferredoxin + 3 H+ + Pyruvate => Acetyl-CoA + CO2 + 2 Reduced ferredoxin  (chloroplast)
   Genes: (CRv4_Au5.s11.g2553.t1 and CRv4_Au5.s16.g6229.t1) or (CRv4_Au5.s11.g2553.t1 and CRv4_Au5.s17.g7064.t1) or (CRv4_Au5.s11.g2553.t1 and CRv4_Au5.s3.g10824.t1) or (CRv4_Au5.s11.g2553.t1 and CRv4_Au5.s6.g13523.t1) or (CRv4_Au5.s11.g2553.t1 and CRv4_Au5.s7.g14133.t1)

13. (FeFe)-hydrogenase, chloroplast (HYDAh), EC 1.12.7.2, 1.12.99.-
   2 Reduced ferredoxin <=> 2 Oxidized ferredoxin + 2 H+ + H2  (chloroplast)
   Genes: (CRv4_Au5.s3.g11137.t1 and CRv4_Au5.s16.g6229.t1) or (CRv4_Au5.s3.g11137.t1 and CRv4_Au5.s17.g7064.t1) or (CRv4_Au5.s3.g11137.t1 and CRv4_Au5.s3.g10824.t1) or (CRv4_Au5.s3.g11137.t1 and CRv4_Au5.s6.g13523.t1) or (CRv4_Au5.s3.g11137.t1 and CRv4_Au5.s7.g14133.t1) or (CRv4_Au5.s9.g15404.t1 and CRv4_Au5.s16.g6229.t1) or (CRv4_Au5.s9.g15404.t1 and CRv4_Au5.s17.g7064.t1) or (CRv4_Au5.s9.g15404.t1 and CRv4_Au5.s3.g10824.t1) or (CRv4_Au5.s9.g15404.t1 and CRv4_Au5.s6.g13523.t1) or (CRv4_Au5.s9.g15404.t1 and CRv4_Au5.s7.g14133.t1)

14. alcohol dehydrogenase (ethanol, NADP), chloroplast (ALCDH(nadp)hi)
   Acetaldehyde + H+ + Nicotinamide adenine dinucleotide phosphate - reduced => Ethanol + Nicotinamide adenine dinucleotide phosphate  (chloroplast)
   Genes: CRv4_Au5.s2.g9414.t1

15. Pyruvate decarboxylase (PDCm), EC 4.1.1.1
   2-(alpha-Hydroxyethyl)thiamine diphosphate => Acetaldehyde + Thiamine diphosphate  (mitochondria)
   Genes: CRv4_Au5.s3.g10466.t1

16. alcohol dehydrogenase (ethanol: NAD), mitochondrial (ALCDHmi)
   Acetaldehyde + H+ + Nicotinamide adenine dinucleotide - reduced => Ethanol + Nicotinamide adenine dinucleotide  (mitochondria)
   Genes: CRv4_Au5.s16.g6435.t1 or CRv4_Au5.s16.g6436.t1 or CRv4_Au5.s20.g8212.t1

17. aldehyde dehydrogenase (acetaldehyde, NAD), mitochondrial (ALDDHm)
   Acetaldehyde + H2O + Nicotinamide adenine dinucleotide => Acetate + 2 H+ + Nicotinamide adenine dinucleotide - reduced  (mitochondria)
   Genes: CRv4_Au5.s12.g3076.t1

18. acetate kinase, mitochondrial (ACKrm), EC 2.7.2.1, 2.7.2.15
   Acetate + ATP <=> Acetyl phosphate + ADP  (mitochondria)
   Genes: CRv4_Au5.s17.g7241.t1 or CRv4_Au5.s9.g15407.t1

19. phosphotransacetylase, mitochondrial (PTArm), EC 2.3.1.8
   Acetyl-CoA + Phosphate <=> Acetyl phosphate + Coenzyme A  (mitochondria)
   Genes: CRv4_Au5.s17.g7027.t1 or CRv4_Au5.s9.g15405.t1

20. malate synthase, glyoxysomal (MALSx)
   Acetyl-CoA + Glyoxylate + H2O => Coenzyme A + H+ + L-Malate  (glyoxysome)
   Genes: CRv4_Au5.s1.g2123.t1

21. Acetaldehyde dehydrogenase (acetylating) (ACALD), EC 1.2.1.10
   Acetaldehyde + Coenzyme A + Nicotinamide adenine dinucleotide => Acetyl-CoA + H+ + Nicotinamide adenine dinucleotide - reduced  (cytosol)
   Genes: CRv4_Au5.s20.g8212.t1

22. Acetyl-CoA C-acetyltransferase (ACACT)
   2 Acetyl-CoA => Acetoacetyl-CoA + Coenzyme A  (cytosol)
   Genes: CRv4_Au5.s2.g9723.t1

23. acetaldehyde-CoA dehydrogenase (ACDHi)
   Acetyl-CoA + 2 H+ + 2 Nicotinamide adenine dinucleotide - reduced => Coenzyme A + Ethanol + 2 Nicotinamide adenine dinucleotide  (cytosol)
   Genes: CRv4_Au5.s16.g6436.t1 or CRv4_Au5.s20.g8212.t1

24. alcohol dehydrogenase (ethanol, NADP) (ALCDH(nadp)i)
   Acetaldehyde + H+ + Nicotinamide adenine dinucleotide phosphate - reduced => Ethanol + Nicotinamide adenine dinucleotide phosphate  (cytosol)
   Genes: CRv4_Au5.s2.g9414.t1

25. alcohol dehydrogenase (ethanol: NAD) (ALCDHi)
   Acetaldehyde + H+ + Nicotinamide adenine dinucleotide - reduced => Ethanol + Nicotinamide adenine dinucleotide  (cytosol)
   Genes: CRv4_Au5.s16.g6435.t1 or CRv4_Au5.s16.g6436.t1 or CRv4_Au5.s20.g8212.t1

26. aldehyde dehydrogenase (acetaldehyde, NAD) (ALDDH)
   Acetaldehyde + H2O + Nicotinamide adenine dinucleotide => Acetate + 2 H+ + Nicotinamide adenine dinucleotide - reduced  (cytosol)
   Genes: CRv4_Au5.s12.g3076.t1

27. aspartate aminotransferase (ASPAT)
   2-Oxoglutarate + L-Aspartate <=> L-Glutamate + Oxaloacetate  (cytosol)
   Genes: CRv4_Au5.s2.g8757.t1 or CRv4_Au5.s2.g9246.t1

28. phosphoenolpyruvate carboxykinase (PPCK), EC 4.1.1.49
   ATP + Oxaloacetate => ADP + CO2 + Phosphoenolpyruvate  (cytosol)
   Genes: CRv4_Au5.s2.g9626.t1 or CRv4_Au5.s2.g9626.t1

29. Hydroxyacylglutathione hydrolase (GLYOXm), EC 3.1.2.6
   H2O + (R)-S-Lactoylglutathione => Reduced glutathione + H+ + D-Lactate  (mitochondria)
   Genes: CRv4_Au5.s12.g4217.t1

30. D-lactate dehydrogenase (cytochrome) (D-LACDHm)
   2 Ferricytochrome c + D-Lactate => 2 Ferrocytochrome c + 2 H+ + Pyruvate  (mitochondria)
   Genes: (CRv4_Au5.s10.g346.t1 and CRv4_Au5.s12.g3518.t1) or (CRv4_Au5.s10.g346.t1 and CRv4_Au5.s15.g5828.t1) or (CRv4_Au5.s8.g14873.t1 and CRv4_Au5.s12.g3518.t1) or (CRv4_Au5.s8.g14873.t1 and CRv4_Au5.s15.g5828.t1)

31. D-lactate dehydrogenase (LDHm), EC 1.1.1.28
   D-Lactate + Nicotinamide adenine dinucleotide <=> H+ + Nicotinamide adenine dinucleotide - reduced + Pyruvate  (mitochondria)
   Genes: CRv4_Au5.s7.g13927.t1

32. L-lactate dehydrogenase, mitochondria (LLDHm)
   L-Lactate + Nicotinamide adenine dinucleotide <=> H+ + Nicotinamide adenine dinucleotide - reduced + Pyruvate  (mitochondria)

33. Formate C-acetyltransferase, mitochondrial (PFLACTm), EC 2.3.1.54
   Coenzyme A + Pyruvate => Acetyl-CoA + Formate  (mitochondria)
   Genes: CRv4_Au5.s1.g1862.t1

34. malate synthase, mitochondrial (MALSm), EC 2.3.3.9
   Acetyl-CoA + Glyoxylate + H2O => Coenzyme A + H+ + L-Malate  (mitochondria)
   Genes: CRv4_Au5.s1.g2123.t1

35. acetaldehyde-CoA dehydrogenase, mitochondrial (ACDHmi)
   Acetyl-CoA + 2 H+ + 2 Nicotinamide adenine dinucleotide - reduced => Coenzyme A + Ethanol + 2 Nicotinamide adenine dinucleotide  (mitochondria)
   Genes: CRv4_Au5.s16.g6436.t1 or CRv4_Au5.s20.g8212.t1

36. pyruvate carboxy-lyase (acetaldehyde-forming) (PYRDC), EC 4.1.1.1
   H+ + Pyruvate => Acetaldehyde + CO2  (mitochondria)
   Genes: CRv4_Au5.s3.g10466.t1

37. (R)-Lactaldehyde:NAD+ oxidoreductase (glutathione-formylating) (LALDD1)
   Reduced glutathione + (R)-Lactaldehyde + Nicotinamide adenine dinucleotide => H+ + (R)-S-Lactoylglutathione + Nicotinamide adenine dinucleotide - reduced  (cytosol)
   Genes: CRv4_Au5.s12.g3931.t1 or CRv4_Au5.s12.g3932.t1 or CRv4_Au5.s7.g13868.t1

38. (R)-Lactaldehyde:NAD+ oxidoreductase (LALDD2)
   (R)-Lactaldehyde + Nicotinamide adenine dinucleotide <=> H+ + Methylglyoxal + Nicotinamide adenine dinucleotide - reduced  (cytosol)
   Genes: CRv4_Au5.s16.g6846.t1

39. Lactoylglutathione lyase (LGTHL), EC 4.4.1.5
   Reduced glutathione + Methylglyoxal => (R)-S-Lactoylglutathione  (cytosol)
   Genes: CRv4_Au5.s10.g960.t2 or CRv4_Au5.s16.g6617.t1 or CRv4_Au5.s4.g11595.t1

40. L-lactate dehydrogenase (cytochrome) (LLDH(ferr)m)
   2 Ferricytochrome c + L-Lactate => 2 Ferrocytochrome c + 2 H+ + Pyruvate  (mitochondria)
   Genes: (CRv4_Au5.s9.g15537.t1 and CRv4_Au5.s12.g3518.t1) or (CRv4_Au5.s9.g15537.t1 and CRv4_Au5.s15.g5828.t1)

41. L-Lactate dehydrogenase (ferricytochrome) (LLDH(ferr)x)
   2 Ferricytochrome c + L-Lactate => 2 Ferrocytochrome c + 2 H+ + Pyruvate  (glyoxysome)
   Genes: CRv4_Au5.s9.g15537.t1

42. (FeFe)-hydrogenase, cytoplasm (HYDA), EC 1.12.7.2, 1.12.99.-
   2 Reduced ferredoxin <=> 2 Oxidized ferredoxin + 2 H+ + H2  (cytosol)
   Genes: (CRv4_Au5.s3.g11137.t1 and CRv4_Au5.s1.g1092.t1) or (CRv4_Au5.s3.g11137.t1 and CRv4_Au5.s12.g2838.t1) or (CRv4_Au5.s3.g11137.t1 and CRv4_Au5.s6.g13230.t1) or (CRv4_Au5.s9.g15404.t1 and CRv4_Au5.s1.g1092.t1) or (CRv4_Au5.s9.g15404.t1 and CRv4_Au5.s12.g2838.t1) or (CRv4_Au5.s9.g15404.t1 and CRv4_Au5.s6.g13230.t1)

43. (FeFe)-hydrogenase, mitochondria (HYDAm), EC 1.12.7.2, 1.12.99.-
   2 Reduced ferredoxin <=> 2 Oxidized ferredoxin + 2 H+ + H2  (mitochondria)
   Genes: (CRv4_Au5.s3.g11137.t1 and CRv4_Au5.s12.g4262.t1) or (CRv4_Au5.s9.g15404.t1 and CRv4_Au5.s12.g4262.t1)

44. phosphoenolpyruvate carboxykinase, mitochondria (PPCKm), EC 4.1.1.49
   ATP + Oxaloacetate => ADP + CO2 + Phosphoenolpyruvate  (mitochondria)
   Genes: CRv4_Au5.s2.g9626.t1 or CRv4_Au5.s2.g9626.t1